MNXR189248: 4-hydroxy-2-oxoglutarate aldolase

Reaction: L-4-Hydroxy-2-oxoglutarate (MNXM1104948) = pyruvate (MNXM23) + glyoxylate (MNXM69)
Not balanced or not checked.
Compounds:
- L-4-Hydroxy-2-oxoglutarate (MNXM1104948; sabiorkM:29685)
- pyruvate (MNXM23; chebi:15361), C3H3O3, charge -1, SMILES CC(=O)C(=O)[O-]
- glyoxylate (MNXM69; chebi:36655), C2HO3, charge -1, SMILES O=CC(=O)[O-]
EC numbers: 4.1.3.16 (4-hydroxy-2-oxoglutarate aldolase)

The same reaction in each source database:
- SABIO-RK 13983: L-4-Hydroxy-2-oxoglutarate = Pyruvate + Glyoxylate
